Pathway figure: Queueing theory model of pentose phosphate pathway
Paper: Queueing theory model of pentose phosphate pathway. Sylwester M. Kloska, et al. Sci Rep. 2022;12:4601. PMC8930976, F2
Possible Homo sapiens genes, matched automatically to the figure's text: G6PD, PGLS, RPE, PGD

Caption: PPP scheme; the graph shows the main carbohydrate products, their relations with other metabolic pathways, and enzymes that catalyze reactions. G6PD glucose-6-phosphate dehydrogenase, PGLS 6-phosphogluconolactonase, PGD 6-phosphogluconate dehydrogenase, RPIA ribose-5-phosphate isomerase A, RPE ribulose-5-phosphate-3-epimerase, TA transaldolase, TK transketolase.
